L-lysine biosynthesis via DAP pathway in Dehalococcoides mccartyi (strain ATCC BAA-2266 / KCTC 15142 / 195) (Dehalococcoides ethenogenes (strain 195))

Class: Amino-acid biosynthesis

Sub-pathway: (S)-tetrahydrodipicolinate from L-aspartate
Step 3 of 4: 4-hydroxy-tetrahydrodipicolinate synthase, gene dapA (DET0973), UniProt Q3Z7V3, EC 4.3.3.7
  L-aspartate 4-semialdehyde + pyruvate = (2S,4S)-4-hydroxy-2,3,4,5-tetrahydrodipicolinate + H2O + H(+) [RHEA:34171]
  Location: Cytoplasm
  Evidence for the pathway: by sequence model
Step 4 of 4: 4-hydroxy-tetrahydrodipicolinate reductase, gene dapB (DET0971), UniProt Q3Z7V5, EC 1.17.1.8
  (S)-2,3,4,5-tetrahydrodipicolinate + NAD(+) + H2O = (2S,4S)-4-hydroxy-2,3,4,5-tetrahydrodipicolinate + NADH + H(+) [RHEA:35323]
  (S)-2,3,4,5-tetrahydrodipicolinate + NADP(+) + H2O = (2S,4S)-4-hydroxy-2,3,4,5-tetrahydrodipicolinate + NADPH + H(+) [RHEA:35331]
  Location: Cytoplasm
  Evidence for the pathway: by sequence model

Sub-pathway: LL-2,6-diaminopimelate from (S)-tetrahydrodipicolinate (aminotransferase route)
Step 1 of 1: LL-diaminopimelate aminotransferase, gene dapL (DET0739), UniProt Q3Z8H5, EC 2.6.1.83
  (2S,6S)-2,6-diaminopimelate + 2-oxoglutarate = (S)-2,3,4,5-tetrahydrodipicolinate + L-glutamate + H2O + H(+) [RHEA:23988]
  Cofactors: pyridoxal 5'-phosphate
  Evidence for the pathway: by sequence model
